BioModels MODEL2103120001: Genome scale metabolic Model of Staphylococcus epidermidis (part 4 of 4)

Fully curated, genome-scale metabolic model for S. epidermidis RP62A

595. RXN-11752: CPD-9011 + ACETYL-COA => CO-A + CPD-9012 + PROTON
596. RXN-11811: AMMONIA + PROTON <=> AMMONIUM
597. RXN-11832: ATP + CMP <=> CDP + ADP
598. RXN-12000: CPD-12936 + WATER + NADP => NADPH + CPD-12937 + 2 PROTON
599. RXN-12002: UMP + ATP <=> UDP + ADP
600. RXN-12086: WATER + CPD-13014 => BUTYRIC_ACID + CPD-13040 + PROTON
601. RXN-12195: WATER + CTP => Pi + CDP + PROTON
602. RXN-12196: WATER + UTP => Pi + UDP + PROTON
603. RXN-12197: WATER + UDP => Pi + UMP + PROTON
604. RXN-12198: WATER + CDP => Pi + PROTON + CMP
605. RXN-12252: WATER + CPD-13174 => CPD-173 + PROTON + CPD-13172
606. RXN-12444: FMN + NADPH + 2 PROTON => NADP + FMNH2
607. RXN-12460: WATER + Charged-ASN-tRNAs => ASN-tRNAs + ASN + PROTON
608. RXN-12490: NAD + CPD0-2244 => PROTON + NADH + CPD0-2123
609. RXN-12540: FE+2 + HYDROGEN-PEROXIDE <=> CPD-12377 + FE+3 + OH
610. RXN-12541: 2 OXYGEN-MOLECULE + 2 FE+2 <=> 2 FE+3 + 2 SUPER-OXIDE
611. RXN-12561: PROPIONYL-COA + ACETYL-COA => CO-A + CPD-13534
612. RXN-12570: OH-HEXANOYL-COA + NAD => NADH + K-HEXANOYL-COA + PROTON
613. RXN-12583: PYRUVATE + THIAMINE-PYROPHOSPHATE + PROTON => 2-ALPHA-HYDROXYETHYL-THPP + CARBON-DIOXIDE
614. RXN-12590: AMMONIUM + GAP + RIBOSE-5P => PYRIDOXAL_PHOSPHATE + PROTON + 4 WATER + Pi
615. RXN-12609: CPD-13575 <=> CPD-13576
616. RXN-12610: CPD-13576 + 2 PROTON + AMINO-HYDROXYMETHYL-METHYLPYRIMIDINE-PP => PPI + THIAMINE-P + CARBON-DIOXIDE
617. RXN-12614: GLY + OXYGEN-MOLECULE => HYDROGEN-PEROXIDE + CPD-12279 + PROTON
618. RXN-12691: CPD-13704 + NADH + PROTON + OXYGEN-MOLECULE => NAD + WATER + CPD-13680
619. RXN-12705: CPD-13694 + NAD => PROTON + NADH + CPD-13695
620. RXN-12715: CPD-13680 <=> CPD-13708
621. RXN-12717: FMNH2 + CPD-13708 + OXYGEN-MOLECULE => WATER + CPD-13709 + FMN + PROTON
622. RXN-12718: WATER + 3-HYDROXY-5917-TRIOXO-45910-DISECOA => CPD-13711 + PROTON + CPD-13712
623. RXN-12720: 2 PROTON + SELENATE + ATP <=> PPI + CPD-13713
624. RXN-12721: 2 GLUTATHIONE + CPD-13713 => SELENITE + 3 PROTON + AMP + OXIDIZED-GLUTATHIONE
625. RXN-12726: ACETYLSERINE + CPD-678 => L-SELENOCYSTEINE + PROTON + ACET
626. RXN-12730: SELENOHOMOCYSTEINE + CPD-1302 => SELENOMETHIONINE + CPD-1301
627. RXN-12734: WATER + CPD-13712 <=> CPD-13722
628. RXN-12735: CPD-13722 <=> PYRUVATE + CPD-665
629. RXN-12736: NAD + CPD-665 + CO-A <=> PROPIONYL-COA + NADH + PROTON
630. RXN-12746: CPD-13711 + ATP + CO-A => PPI + CPD-13754 + AMP
631. RXN-12747: NADPH + CPD-13754 + PROTON => NADP + CPD-13755
632. RXN-12749: WATER + CPD-13756 => CPD-13757
633. RXN-12750: NAD + CPD-13757 <=> PROTON + NADH + CPD-13758
634. RXN-12751: WATER + CPD-13758 => CPD-13759 + PROTON + ACETYL-COA
635. RXN-12753: WATER + NADH <=> CPD-653
636. RXN-12754: WATER + NADH <=> CPD0-2472
637. RXN-12864: 4 GLUTATHIONE + SELENITE + 2 PROTON <=> CPD-13908 + 3 WATER + OXIDIZED-GLUTATHIONE
638. RXN-12865: CPD-13908 + PROTON + NADPH <=> CPD-13909 + GLUTATHIONE + NADP
639. RXN-12867: CPD-13909 + PROTON + NADPH <=> CPD-678 + GLUTATHIONE + NADP
640. RXN-12878: 2 Oxidized-ferredoxins + WATER + GLT => 2 Reduced-ferredoxins + 2-KETOGLUTARATE + AMMONIUM + 2 PROTON
641. RXN-12978: ATP + 5Z8Z11Z14Z17Z-EICOSAPENTAENOATE + CO-A => PPI + CPD-14018 + AMP
642. RXN-13158: 2-D-THREO-HYDROXY-3-CARBOXY-ISOCAPROATE + NAD => 2K-4CH3-PENTANOATE + NADH + CARBON-DIOXIDE
643. RXN-13163: 2-D-THREO-HYDROXY-3-CARBOXY-ISOCAPROATE <=> 3-CARBOXY-3-HYDROXY-ISOCAPROATE
644. RXN-13198: PROPANOL + NAD => NADH + CPD-665 + PROTON
645. RXN-13202: HCO3 + AMMONIUM + 2 ATP => 2 ADP + 2 PROTON + CARBAMOYL-P + Pi
646. RXN-13290: CPD-14268 + ATP + CO-A => PPI + CPD-14269 + AMP
647. RXN-13329: WATER + CPD-12279 + PROTON => GLYOX + AMMONIUM
648. RXN-13443-(NAD): CPD-14423 + NADH + PROTON <=> NAD + CPD-14424
649. RXN-13443-(NADP): NADPH + CPD-14423 + PROTON <=> NADP + CPD-14424
650. RXN-13455: 2 GLN + ACETYL-COA <=> CPD-14437 + WATER + PROTON + CO-A
651. RXN-13456: CPD-14437 + GLN <=> GLT + CPD-14436
652. RXN-13460: 4-HYDROXY-2-KETOVALERATE <=> CPD-14442
653. RXN-13614: CPD-3617 + ATP + CO-A => CPD-10267 + PPI + AMP
654. RXN-13617: ACETYL-COA + CPD-196 => CO-A + CPD0-2123
655. RXN-13697: L-ASPARTATE + 2-KETOGLUTARATE <=> GLT + OXALACETIC_ACID
656. RXN-13805: CPD-14772 + GLYCEROL-3P => CO-A + CPD-14828
657. RXN-14014: NADPH + PROTON + CPD-14443 => WATER + DELTA1-PIPERIDEINE-2-6-DICARBOXYLATE + NADP
658. RXN-14025: WATER + UMP => Pi + URIDINE
659. RXN-14026: WATER + CMP => Pi + CYTIDINE
660. RXN-14048: L-CYSTATHIONINE => CYS + PROTON + CPD-15056
661. RXN-14056: CPD-12177 <=> CH3-MALONATE-S-ALD
662. RXN-14073: WATER + GLYCEROPHOSPHOGLYCEROL => GLYCEROL-3P + GLYCEROL + PROTON
663. RXN-14074: GDP + ADP => AMP + GTP
664. RXN-14093: DEOXYCYTIDINE + ATP => PROTON + DCMP + ADP
665. RXN-14098: UTP + DEOXYGUANOSINE <=> DGMP + UDP + PROTON
666. RXN-14099: DEOXYADENOSINE + UTP <=> UDP + DAMP + PROTON
667. RXN-14100: UTP + DEOXYCYTIDINE <=> DCMP + UDP + PROTON
668. RXN-14107: REDUCED-MENAQUINONE + 2 Cytochromes-C-Oxidized => 2 Cytochromes-C-Reduced + 2 x_PROTON + MENAQUINONE
669. RXN-14116: L-GLUTAMATE_GAMMA-SEMIALDEHYDE + NAD + WATER => NADH + 2 PROTON + GLT
670. RXN-14117: GDP + PHOSPHO-ENOL-PYRUVATE + PROTON => GTP + PYRUVATE
671. RXN-14120: IDP + ATP => ITP + ADP
672. RXN-14136: WATER + CPD0-2030 => GLYCEROL-3P + SER + PROTON
673. RXN-14160: WATER + L-1-GLYCEROPHOSPHORYLETHANOL-AMINE => ETHANOL-AMINE + GLYCEROL-3P + PROTON
674. RXN-14175: L-PANTOATE + ATP + B-ALANINE => ADP + PROTON + PANTOTHENATE + Pi
675. RXN-14187: WATER + DCDP => Pi + DCMP + PROTON
676. RXN-14189: HYDROGEN-PEROXIDE + METOH => 2 WATER + FORMALDEHYDE
677. RXN-14192: PYRUVATE + DATP <=> PHOSPHO-ENOL-PYRUVATE + DADP + PROTON
678. RXN-14207: PHOSPHO-ENOL-PYRUVATE + DGDP + PROTON => PYRUVATE + DGTP
679. RXN-14223: 2-DEOXYRIBOSE + ATP => PROTON + ADP + DEOXY-RIBOSE-5P
680. RXN-14224: NAD + CPD-15163 + WATER => NADH + CPD-661 + 2 PROTON
681. RXN-14225: NAD + D-GLUCURONOLACTONE + 2 WATER => NADH + 3 PROTON + D-GLUCARATE
682. RXN-14227: WATER + NICOTINATE_NUCLEOTIDE => CPD-8259 + Pi
683. RXN-14228: CPD0-2231 + ATP => ADP + DITP
684. RXN-14240: HYDROGEN-PEROXIDE + CPD-12724 => 2 WATER + CPD-15172
685. RXN-14256: GLN + WATER + ATP + CPD-9049 => ADP + CPD-15182 + PROTON + Pi + GLT
686. RXN-14257: GLN + CPD-15182 + WATER + ATP => CPD-689 + ADP + PROTON + Pi + GLT
687. RXN-14267: WATER + CPD-15184 => NACMUR + L-ALPHA-ALANINE
688. RXN-14270: PRPP + CPD-3762 => PPI + AICAR
689. RXN-14271: CPD0-2232 + NAD => NADH + 3-OXOPALMITOYL-COA + PROTON
690. RXN-14275: CPD0-2224 + NAD => PROTON + CPD0-2106 + NADH
691. RXN-14281: WATER + MALTOPENTAOSE => GLC + MALTOTETRAOSE
692. RXN-14282: WATER + MALTOHEXAOSE => GLC + MALTOPENTAOSE
693. RXN-14283: WATER + CPD0-1133 => GLC + MALTOHEXAOSE
694. RXN-14290: 2 CPD-12377 + DATP => WATER + CPD-13851
695. RXN-14304: Pi + CH33ADO => CPD-15199 + ADENINE
696. RXN-14325: AMMONIUM + UTP + ATP => CTP + ADP + 2 PROTON + Pi
697. RXN-14393: CPD0-1163 + NAD => CPD-15244 + NADH + PROTON
698. RXN-14396: HYDROXYMETHYLBILANE <=> WATER + CPD-11444
699. RXN-14471: WATER + PYRROLINE-HYDROXY-CARBOXYLATE + PROTON <=> L-4-HYDROXYGLUTAMATE_SEMIALDEHYDE
700. RXN-14515: CPD-15382 <=> BETA-D-FRUCTOSE
701. RXN-14569: HCO3 + THR + ATP => PPI + WATER + CPD-15435
702. RXN-1461: WATER + SUCROSE => GLC + BETA-D-FRUCTOSE
703. RXN-14773: CPD-15653 + NAD => CPD-15667 + NADH + PROTON
704. RXN-14787: CPD-15652 + NAD => PROTON + NADH + CPD-15676
705. RXN-14792: CPD-15662 + NAD => CPD-15678 + PROTON + NADH
706. RXN-14798: NAD + CPD-15686 => CPD-15687 + NADH + PROTON
707. RXN-14802: CPD-15690 + NAD => PROTON + NADH + CPD-15691
708. RXN-14815: MANNOSE-6P <=> CPD-15711
709. RXN-14816: CPD-1241 <=> CPD-15712
710. RXN-14882: CPD-15818 <=> RIBOSE
711. RXN-14930: 8-AMINO-7-OXONONANOATE + LYS <=> ALLYSINE + DIAMINONONANOATE
712. RXN-14971: SUC + MENAQUINONE <=> REDUCED-MENAQUINONE + FUM
713. RXN-14986: NAD + CPD-1130 => NADH + CPD-3618 + CARBON-DIOXIDE
714. RXN-14997: CPD-15318 <=> CPD-15895
715. RXN-15008: CROTONATE + ACETYL-COA <=> CROTONYL-COA + ACET
716. RXN-15010: WATER + CPD-577 => CO-A + CPD-575 + PROTON
717. RXN-15012: WATER + 6-OXOCYCLOHEX-1-ENE-1-CARBONYL-COA => CPD-15900
718. RXN-15013: WATER + CPD-15900 => 3-HYDROXYPIMELYL-COA + PROTON
719. RXN-15035: WATER + CPD-8355 => OLEATE-CPD + PROTON + L-1-GLYCEROPHOSPHORYLETHANOL-AMINE
720. RXN-15043: L-1-LYSOPHOSPHATIDATE + OLEOYL-COA <=> CO-A + CPD-8268
721. RXN-15044: DIHYDROXY-ACETONE-PHOSPHATE + OLEOYL-COA <=> CO-A + CPD-15924
722. RXN-15045: GLYCEROL-3P + OLEOYL-COA <=> CO-A + L-1-LYSOPHOSPHATIDATE
723. RXN-15046: NADPH + CPD-15924 + PROTON => L-1-LYSOPHOSPHATIDATE + NADP
724. RXN-15117: CPD-12575 + D-Glucosyl-12-diacyl-glycerols <=> diacyl-3-O-glucl-1-6-gluc-sn-glycerol + UDP + PROTON
725. RXN-15121: CPD-15056 <=> CPD-16013
726. RXN-15122: THR => WATER + PROTON + CPD-15056
727. RXN-15123: WATER + PROTON + CPD-16013 <=> 2-OXOBUTANOATE + AMMONIUM
728. RXN-15124: 2-AMINOACRYLATE <=> CPD-16015
729. RXN-15125: SER => WATER + 2-AMINOACRYLATE + PROTON
730. RXN-15127: WATER + CPD-16015 + PROTON => PYRUVATE + AMMONIUM
731. RXN-15131: L-CYSTATHIONINE => 2-AMINOACRYLATE + HOMO-CYS + PROTON
732. RXN-15139: 2 CPD-12377 + ADENINE <=> WATER + CPD0-2461
733. RXN-15345: CPD-15318 <=> CPD-16551
734. RXN-15346: CPD-16551 <=> CPD-15895
735. RXN-15348: HS + OXIDIZED-GLUTATHIONE <=> GLUTATHIONE + CPD-11281
736. RXN-15378: CPD-9612 + SUC <=> CPD-15301 + FUM
737. RXN-15740: GLYCEROL-3P + MENAQUINONE <=> REDUCED-MENAQUINONE + DIHYDROXY-ACETONE-PHOSPHATE
738. RXN-161: NADH + BUTANAL + PROTON => BUTANOL + NAD
739. RXN-16648: DIACYLGLYCEROL + CPD-12575 <=> UDP + D-Glucosyl-12-diacyl-glycerols + PROTON
740. RXN-17600: ACETYLSERINE + HOMO-CYS <=> L-CYSTATHIONINE + PROTON + ACET
741. RXN-18006: CPD-5802 + CPD-606 => CPD-19301 + CMP + PROTON
742. RXN-18007: CPD-19301 + CPD-1111 => PROTON + CPD-19302 + CMP
743. RXN-18008: CPD-1111 + CPD-19302 => CPD-19303 + PROTON + CMP
744. RXN-18013: D-Ala-DltC + L-1-PHOSPHATIDYL-GLYCEROL => 1-Phosphatidyl-2-O-D-Ala-Glycerol + D-alanine-carrier-protein
745. RXN-18014: D-alanine-carrier-protein + ATP + D-ALANINE => D-Ala-DltC + PPI + AMP
746. RXN-18020: UDP-N-ACETYL-D-GLUCOSAMINE + CPD-19793 => UDP + CPD-19311 + PROTON
747. RXN-18027: CPD-12297 + WATER + CPD-19305 => Rbo-P-Teichoic-aureus-peptidoglycan + UNDECAPRENYL-DIPHOSPHATE + 2 PROTON + CPD-9646
748. RXN-18035: diacyl-3-O-glucl-1-6-gluc-sn-glycerol + L-1-PHOSPHATIDYL-GLYCEROL => DIACYLGLYCEROL + Gro-P-Glc2-DAG
749. RXN-18036: UDP-N-ACETYL-D-GLUCOSAMINE + CPD-9646 => CPD-19317 + UDP
750. RXN-18037: Gro-P-Glc2-DAG + L-1-PHOSPHATIDYL-GLYCEROL => DIACYLGLYCEROL + Gro-P-n-Gro-P-Glc2-DAG
751. RXN-18038: Gro-P-n-Gro-P-Glc2-DAG + CPD-19317 => GlcNAc-Gro-P-n-Gro-P-Glc2-DAG + PROTON + CPD-9646
752. RXN-18039: GlcNAc-Gro-P-n-Gro-P-Glc2-DAG + 1-Phosphatidyl-2-O-D-Ala-Glycerol => Type-I-LTA + L-1-PHOSPHATIDYL-GLYCEROL
753. RXN-2141: WATER + ALPHA-MALTOSE => 2 GLC
754. RXN-22: CANAVANINOSUCCINATE => FUM + CANAVANINE
755. RXN-2802: 2 WATER + ACETYL-COA => CO-A + GLYOX + 5 PROTON
756. RXN-2881: FORMALDEHYDE + THF => WATER + METHYLENE-THF
757. RXN-2901: B-ALANINE + 2-KETOGLUTARATE <=> GLT + MALONATE-S-ALD
758. RXN-2961: S-HYDROXYMETHYLGLUTATHIONE <=> GLUTATHIONE + FORMALDEHYDE
759. RXN-3341: CPD-2961 + NAD => RIBULOSE-5P + NADH + CARBON-DIOXIDE
760. RXN-3443: NAD + GAP + WATER => G3P + NADH + 2 PROTON
761. RXN-37: NAD + CPD-30 + WATER => NADH + CPD-35 + 2 PROTON
762. RXN-4821: WATER + PROTON + DELTA1-PIPERIDEINE-2-6-DICARBOXYLATE <=> L-ALPHA-AMINO-EPSILON-KETO-PIMELATE
763. RXN-5061: METHYLENE-THF + 2 Reduced-ferredoxins + 2 PROTON => 2 Oxidized-ferredoxins + 5-METHYL-THF
764. RXN-5424: NAD + INDOLE-3-GLYCOL => NADH + 3-INDOLYLGLYCOLALDEHYDE + PROTON
765. RXN-5721: 2-AMINO-3-3-OXOPROP-2-ENYL-BUT-2-ENEDI <=> WATER + QUINOLINATE
766. RXN-5822: WATER + NADP => Pi + NAD
767. RXN-5841: WATER + NICOTINAMIDE_NUCLEOTIDE => NICOTINAMIDE_RIBOSE + Pi
768. RXN-5901: NADPH + ACETOACETYL-COA + PROTON => CPD-650 + NADP
769. RXN-6021: NAD + CHOLINE <=> BETAINE_ALDEHYDE + NADH + PROTON
770. RXN-6081: MENAQUINONE + PROTON + 2-ACETO-LACTATE => CARBON-DIOXIDE + REDUCED-MENAQUINONE + DIACETYL
771. RXN-6268: BETAINE-ALDEHYDE-HYDRATE <=> WATER + BETAINE_ALDEHYDE
772. RXN-7002: PROTON + RIBOSE-1-ARSENATE + CPD-296 => LIPOIC-ACID + RIBOSE + CPD-763
773. RXN-7587: WATER + 4-IMIDAZOLONE-5-PROPIONATE <=> FORMYL-ISOGLUTAMINE
774. RXN-7592: WATER + FORMYL-ISOGLUTAMINE <=> FORMATE + ISOGLUTAMINE
775. RXN-7593: 4-IMIDAZOLONE-5-PROPIONATE + 2 PROTON + WATER + OXYGEN-MOLECULE => FORMATE + AMMONIUM + 4-OXOGLUTARAMATE
776. RXN-7594: WATER + 4-OXOGLUTARAMATE => 2-KETOGLUTARATE + AMMONIUM
777. RXN-7607: WATER + IMP <=> Pi + INOSINE
778. RXN-7609: WATER + GMP => Pi + GUANOSINE
779. RXN-7643: 2-KETO-ISOVALERATE + PROTON => CARBON-DIOXIDE + CPD-7000
780. RXN-7644: SORBITOL + NAD <=> CPD-15382 + NADH + PROTON
781. RXN-7657: ISOBUTANOL + NAD <=> NADH + PROTON + CPD-7000
782. RXN-7693: NAD + CPD-7032 <=> PROTON + NADH + CPD-7031
783. RXN-7694: NAD + CPD-7033 => METHYLBUT-CPD + NADH + PROTON
784. RXN-7700: NAD + CPD-7035 => PHENYLACETALDEHYDE + NADH + PROTON
785. RXN-7706: CPD-7037 + NAD => CPD-7036 + NADH + PROTON
786. RXN-7774: 2-KETOGLUTARATE + PROTON => CARBON-DIOXIDE + SUCC-S-ALD
787. RXN-7800: CPD-7100 + PROTON => 2K-4CH3-PENTANOATE + CARBON-DIOXIDE
788. RXN-7913: DCMP + ATP <=> ADP + DCDP
789. RXN-7933: WATER + CPD-7224 => L-CITRULLINE + ACET
790. RXN-7968-(NAD): SHIKIMATE + NAD => 3-DEHYDRO-SHIKIMATE + NADH + PROTON
791. RXN-8001: 2 NAD + WATER + HISTIDINOL => 2 NADH + 3 PROTON + HIS
792. RXN-8032: CO-A + 3-OXOPIMELOYL-COA <=> GLUTARYL-COA + ACETYL-COA
793. RXN-8173: ALLYSINE <=> WATER + CPD-7682 + PROTON
794. RXN-8315: SO3 + PROTON <=> HSO3
795. RXN-8340: GTP <=> PPI + PRECURSOR-Z
796. RXN-8344: CPD-4 + PROTON + ATP <=> PPI + CPD-8122
797. RXN-8348: PROTON + CPD-8122 + CPD-3 <=> CPD-8123 + WATER + AMP
798. RXN-8529: CPD-13339 <=> CPD-8742
799. RXN-8631: FRU1P => DIHYDROXY-ACETONE-PHOSPHATE + GLYCERALD
800. RXN-8635: HYDROGEN-PEROXIDE + CPD-8653 => 2 WATER + CPD-8890
801. RXN-8642: OXALO-SUCCINATE + PROTON => CARBON-DIOXIDE + 2-KETOGLUTARATE
802. RXN-8654: PROTON + LIPOIC-ACID + ATP <=> PPI + LIPOYL-AMP
803. RXN-8672: WATER + D-ALANINE + OXYGEN-MOLECULE => PYRUVATE + AMMONIUM + HYDROGEN-PEROXIDE
804. RXN-8673: SARCOSINE + WATER + OXYGEN-MOLECULE => METHYLAMINE + GLYOX + HYDROGEN-PEROXIDE
805. RXN-8674: PROTON + WATER + CPD-10490 + OXYGEN-MOLECULE => ETHANAMINE + GLYOX + HYDROGEN-PEROXIDE
806. RXN-8675: CPD-9038 + S-ADENOSYLMETHIONINE => DIHYDROSIROHYDROCHLORIN + ADENOSYL-HOMO-CYS
807. RXN-8748: WATER + CPD-8978 => Pi + ETOH
808. RXN-8761: S-ADENOSYLMETHIONINE + CPD-9040 => ADENOSYL-HOMO-CYS + CPD-9041
809. RXN-8762: CPD-9041 + S-ADENOSYLMETHIONINE => PROTON + ADENOSYL-HOMO-CYS + CPD-9042
810. RXN-8763: WATER + CPD-9042 <=> CPD-9047 + PROTON + ACETALD
811. RXN-8764: CPD-9047 + S-ADENOSYLMETHIONINE => CPD-9043 + ADENOSYL-HOMO-CYS
812. RXN-8765: NADH + CPD-9043 => CPD-9044 + NAD
813. RXN-8766: S-ADENOSYLMETHIONINE + CPD-9044 + PROTON => CARBON-DIOXIDE + ADENOSYL-HOMO-CYS + CPD-9048
814. RXN-8767: S-ADENOSYLMETHIONINE + CPD-9048 => CPD-9045 + ADENOSYL-HOMO-CYS
815. RXN-8768: CPD-9045 <=> CPD-9049 + PROTON
816. RXN-8889: 4-HYDROXY-BUTYRATE + ACETYL-COA => 4-HYDROXY-BUTYRYL-COA + ACET
817. RXN-8890: 4-HYDROXY-BUTYRYL-COA <=> WATER + CROTONYL-COA
818. RXN-8899: WATER + 2-AMINOACRYLATE + PROTON => PYRUVATE + AMMONIUM
819. RXN-8975: C3 + CPD-9646 => UMP + C4
820. RXN-8976: UDP-N-ACETYL-D-GLUCOSAMINE + C4 => UDP + CPD-7695 + PROTON
821. RXN-8991: WATER + CPD-9451 => 2-D-THREO-HYDROXY-3-CARBOXY-ISOCAPROATE
822. RXN-8992: 5 DELTA3-ISOPENTENYL-PP + FARNESYL-PP <=> 5 PPI + OCTAPRENYL-DIPHOSPHATE
823. RXN-8999: FARNESYL-PP + 8 DELTA3-ISOPENTENYL-PP => 8 PPI + UNDECAPRENYL-DIPHOSPHATE
824. RXN-9157: CPD-9699 + GLUTATHIONE => CYS-GLY + CPD-9700
825. RXN-9310: CPD-9924 <=> PYRUVATE + CPD-9923
826. RXN-9311: WATER + CPD-9925 => CO-A + DIHYDROXYNAPHTHOATE + PROTON
827. RXN-9384: O-SUCCINYL-L-HOMOSERINE + HS <=> HOMO-CYS + SUC + PROTON
828. RXN-9510: FMNH2 + NAD <=> FMN + NADH + 2 PROTON
829. RXN-9623: PALMITATE + ATP + CO-A => PALMITYL-COA + PPI + AMP
830. RXN-9644: OLEATE-CPD + ATP + CO-A => PPI + OLEOYL-COA + AMP
831. RXN-9673: ATP + CO-A + LINOLEIC_ACID => PPI + CPD-18 + AMP
832. RXN-9718: NAD + ACETOIN + CO-A => NADH + PROTON + ACETYL-COA + ACETALD
833. RXN-9758: NAD + WATER + CPD-10472 => NADH + 2 PROTON + SS-DIMETHYL-BETA-PROPIOTHETIN
834. RXN-9929: FUM + DI-H-OROTATE => OROTATE + SUC
835. RXN-9939: ACETYL-COA + SPERMINE => N1-ACETYLSPERMINE + CO-A + PROTON
836. RXN-9951: NADP + THREO-DS-ISO-CITRATE => NADPH + OXALO-SUCCINATE + PROTON
837. RXN-9952: CPD-2961 + NADP => NADPH + RIBULOSE-5P + CARBON-DIOXIDE
838. RXN0-1461: COPROPORPHYRINOGEN_III + 2 PROTON + OXYGEN-MOLECULE => PROTOPORPHYRINOGEN + 2 CARBON-DIOXIDE + 2 WATER
839. RXN0-2044: NAD + 3-HYDROXYADIPYL-COA => 3-KETO-ADIPYL-COA + NADH + PROTON
840. RXN0-2361: L-ALA-GAMMA-D-GLU-DAP + ATP + UDP-N-ACETYLMURAMATE => ADP + PROTON + Pi + UDP-AAGM-DIAMINOHEPTANEDIOATE
841. RXN0-2381: INDOLE-3-GLYCEROL-P <=> GAP + INDOLE
842. RXN0-2382: INDOLE + SER <=> WATER + TRP
843. RXN0-262: GTP + PROTON + CPD-8123 <=> CPD-582 + PPI
844. RXN0-3501: 2 PROTON + NITRATE + REDUCED-MENAQUINONE => NITRITE + MENAQUINONE + 2 x_PROTON + WATER
845. RXN0-366: WATER + GUANOSINE => RIBOSE + GUANINE
846. RXN0-3962: WATER + ACETALD + NADP => NADPH + 2 PROTON + ACET
847. RXN0-4022: 2 NADPH + 7-CYANO-7-DEAZAGUANINE + 3 PROTON => 7-AMINOMETHYL-7-DEAZAGUANINE + 2 NADP
848. RXN0-4621: WATER + CPD0-882 + ATP <=> ADP + PROTON + CPD0-881
849. RXN0-4641: WATER + CPD0-881 <=> D-LACTATE + N-ACETYL-D-GLUCOSAMINE-6-P
850. RXN0-5114: WATER + 3-P-SERINE => Pi + SER
851. RXN0-5116: L-RIBULOSE + ATP <=> PROTON + ADP + L-RIBULOSE-5-P
852. RXN0-5182: Pi + MALTOTETRAOSE <=> GLC-1-P + MALTOTRIOSE
853. RXN0-5183: WATER + MALTOTRIOSE => GLC + ALPHA-MALTOSE
854. RXN0-5199: Pi + GUANOSINE <=> RIBOSE-1P + GUANINE
855. RXN0-5225: WATER + CPD0-1080 <=> CPD0-1081 + CPD0-1082
856. RXN0-5226: WATER + CPD0-1081 => N-ACETYL-D-GLUCOSAMINE + CPD0-882
857. RXN0-5227: WATER + CPD0-1082 => L-ALA-GAMMA-D-GLU-DAP + D-ALANINE
858. RXN0-5305: RIBOSE <=> CPD-15818
859. RXN0-5398: WATER + PSEUDOURIDINE-5-P => URACIL + RIBOSE-5P
860. RXN0-5405: 2 C6 <=> CPD-12231 + UNDECAPRENYL-DIPHOSPHATE + PROTON
861. RXN0-5408: WATER + D-MYO-INOSITOL-1-MONOPHOSPHATE => Pi + MYO-INOSITOL
862. RXN0-5462: WATER + GTP => GDP + Pi + PROTON
863. RXN0-6259: PROTOPORPHYRINOGEN + 3 MENAQUINONE <=> 3 REDUCED-MENAQUINONE + PROTOPORPHYRIN_IX
864. RXN0-6373: GLC + MENAQUINONE => REDUCED-MENAQUINONE + GLC-D-LACTONE
865. RXN0-6377-(NAD): NITRITE + 3 NADH + 5 PROTON => 3 NAD + AMMONIUM + 2 WATER
866. RXN0-6377-(NADP): 3 NADPH + 5 PROTON + NITRITE => AMMONIUM + 2 WATER + 3 NADP
867. RXN0-6427: WATER + GDP-TP => GTP + PPI + PROTON
868. RXN0-6491: DI-H-OROTATE + MENAQUINONE => REDUCED-MENAQUINONE + OROTATE
869. RXN0-6554: DI-H-OROTATE + MENAQUINONE => REDUCED-MENAQUINONE + OROTATE
870. RXN0-6948: MET + ACETYL-COA => CO-A + CPD0-2015 + PROTON
871. RXN0-7008: PRO + MENAQUINONE => REDUCED-MENAQUINONE + L-DELTA1-PYRROLINE_5-CARBOXYLATE + PROTON
872. RXN0-7080: 2 CPD-12377 + CTP => 5-HYDROXY-CTP + WATER
873. RXN0-722: UDP + Reduced-NrdH-Proteins => WATER + Oxidized-NrdH-Proteins + DUDP
874. RXN0-723: Reduced-flavodoxins + CTP => WATER + Oxidized-flavodoxins + DCTP
875. RXN0-7230: MENAQUINONE + CHOLINE => REDUCED-MENAQUINONE + BETAINE_ALDEHYDE
876. RXN0-724: UTP + Reduced-flavodoxins => WATER + DUTP + Oxidized-flavodoxins
877. RXN0-742: ATP + HCO3 + 5-PHOSPHORIBOSYL-5-AMINOIMIDAZOLE => ADP + 2 PROTON + CPD0-181 + Pi
878. RXN0-743: CPD0-181 <=> PHOSPHORIBOSYL-CARBOXY-AMINOIMIDAZOLE
879. RXN0-745: Reduced-flavodoxins + ATP => WATER + Oxidized-flavodoxins + DATP
880. RXN0-746: GTP + Reduced-flavodoxins => WATER + Oxidized-flavodoxins + DGTP
881. RXN0-747: ADP + Reduced-NrdH-Proteins => WATER + Oxidized-NrdH-Proteins + DADP
882. RXN0-748: GDP + Reduced-NrdH-Proteins => WATER + Oxidized-NrdH-Proteins + DGDP
883. RXN0-901: XANTHINE + NAD + WATER <=> NADH + PROTON + URATE
884. RXN3O-4113: CPD3O-4151 + NAD => PROTON + NADH + HYDRPHENYLAC-CPD
885. RXN490-3616: L-ASPARTATE + ASN-tRNAs + ATP => PPI + L-aspartyl-tRNAAsn + AMP
886. RXN66-1: HYDROGEN-PEROXIDE + ETOH => 2 WATER + ACETALD
887. RXN66-3: NAD + WATER + ACETALD => NADH + 2 PROTON + ACET
888. RXN66-478: PHYTOL + NAD => PROTON + NADH + CPD-14926
889. RXN66-479: NAD + WATER + CPD-14926 => NADH + 2 PROTON + CPD-14927
890. RXN66-480: ATP + CO-A + CPD-14927 => PPI + CPD-14928 + AMP
891. RXN66-484: ATP + CO-A + PRISTANATE => CPD-14675 + PPI + AMP
892. RXN66-532: GLC-1-P <=> GLC-6-P
893. RXN66-545: 4-HYDROXY-L-PROLINE + MENAQUINONE => REDUCED-MENAQUINONE + PYRROLINE-HYDROXY-CARBOXYLATE + PROTON
894. RXN66-555: CYS + 4-P-PANTOTHENATE + ATP => PPI + PROTON + R-4-PHOSPHOPANTOTHENOYL-L-CYSTEINE + AMP
895. RXN6666-5: NAD + WATER + 34-DIHYDROXYPHENYLACETALDEHYDE => CPD-782 + NADH + 2 PROTON
896. RXNI-2: SUC-COA + 3-KETOBUTYRATE <=> ACETOACETYL-COA + SUC
897. RXNI-3: MAL + MENAQUINONE => REDUCED-MENAQUINONE + OXALACETIC_ACID
898. RXNQT-4366: WATER + CPD-6442 => METOH + PROTON + CPD-110
899. S-ADENMETSYN-RXN: WATER + MET + ATP <=> PPI + S-ADENOSYLMETHIONINE + Pi
900. SAICARSYN-RXN: L-ASPARTATE + PHOSPHORIBOSYL-CARBOXY-AMINOIMIDAZOLE + ATP => ADP + PROTON + P-RIBOSYL-4-SUCCCARB-AMINOIMIDAZOLE + Pi
901. SERINE--GLYOXYLATE-AMINOTRANSFERASE-RXN: SER + GLYOX <=> GLY + OH-PYR
902. SERINE-O-ACETTRAN-RXN: SER + ACETYL-COA => CO-A + ACETYLSERINE
903. SER_AA_bm_tx: SER => x_SER
904. SER_AA_mm_tx: x_SER => SER
905. SHIKIMATE-5-DEHYDROGENASE-RXN: NADPH + 3-DEHYDRO-SHIKIMATE + PROTON => NADP + SHIKIMATE
906. SHIKIMATE-KINASE-RXN: SHIKIMATE + ATP <=> PROTON + ADP + SHIKIMATE-5P
907. SIROHEME-FERROCHELAT-RXN: SIROHYDROCHLORIN + FE+2 <=> SIROHEME + 2 PROTON
908. SPERMACTRAN-RXN: SPERMIDINE + ACETYL-COA => CO-A + CPD-568 + PROTON
909. SPONTPRO-RXN: WATER + L-DELTA1-PYRROLINE_5-CARBOXYLATE + PROTON <=> L-GLUTAMATE_GAMMA-SEMIALDEHYDE
910. STREPTOMYCIN-3-ADENYLYLTRANSFERASE-RXN: STREPTOMYCIN + ATP => PPI + CPD-484
911. SUCCCOASYN-RXN: SUC + ATP + CO-A <=> ADP + SUC-COA + Pi
912. SUCCDIAMINOPIMDESUCC-RXN: WATER + N-SUCCINYLLL-2-6-DIAMINOPIMELATE <=> SUC + LL-DIAMINOPIMELATE
913. SUCCGLUALDDEHYD-RXN: NAD + WATER + CPD-822 => NADH + 2 PROTON + N2-SUCCINYLGLUTAMATE
914. SUCCINATE-SEMIALDEHYDE-DEHYDROGENASE-RXN: NAD + WATER + SUCC-S-ALD => NADH + SUC + 2 PROTON
915. SUCCINYLDIAMINOPIMTRANS-RXN: 2-KETOGLUTARATE + N-SUCCINYLLL-2-6-DIAMINOPIMELATE <=> N-SUCCINYL-2-AMINO-6-KETOPIMELATE + GLT
916. SUCCSEMIALDDEHYDROG-RXN: WATER + SUCC-S-ALD + NADP => NADPH + SUC + 2 PROTON
917. SUCROSE-PHOSPHATASE-RXN: WATER + SUCROSE-6P => Pi + SUCROSE
918. SUCROSE-PHOSPHATE-SYNTHASE-RXN: FRUCTOSE-6P + CPD-12575 <=> UDP + PROTON + SUCROSE-6P
919. SUCROSE-SYNTHASE-RXN: PROTON + UDP + SUCROSE => CPD-12575 + BETA-D-FRUCTOSE
920. SUC_bp_tx: SUC + 2 PROTON => x_SUC + 2 x_PROTON
921. SULFATE-ADENYLYLTRANS-RXN: SULFATE + ATP + PROTON <=> APS + PPI
922. SULFATE_tx: x_SULFATE + x_PROTON => SULFATE + PROTON
923. SULFITE-REDUCT-RXN: 3 NADPH + 5 PROTON + SO3 => HS + 3 WATER + 3 NADP
924. SULFOCYS-RXN: ACETYLSERINE + S2O3 <=> SULFO-CYSTEINE + PROTON + ACET
925. SUPEROX-DISMUT-RXN: 2 SUPER-OXIDE + 2 PROTON <=> OXYGEN-MOLECULE + HYDROGEN-PEROXIDE
926. TAGAALDOL-RXN: TAGATOSE-1-6-DIPHOSPHATE <=> DIHYDROXY-ACETONE-PHOSPHATE + GAP
927. TAGAKIN-RXN: TAGATOSE-6-PHOSPHATE + ATP <=> PROTON + TAGATOSE-1-6-DIPHOSPHATE + ADP
928. TEICHOICSYN2-RXN: ACETYL-D-GLUCOSAMINYLDIPHOSPHO-UNDECAPRE + UDP-MANNAC <=> ACETYL-ETCETERA-GLUCOSAMINYLDIPHOSPHOUND + UDP + PROTON
929. TEICHOICSYN3-RXN: ACETYL-ETCETERA-GLUCOSAMINYLDIPHOSPHOUND + CPD-606 <=> CMP + CPD-5802 + PROTON
930. TETHYDPICSUCC-RXN: WATER + SUC-COA + DELTA1-PIPERIDEINE-2-6-DICARBOXYLATE <=> CO-A + N-SUCCINYL-2-AMINO-6-KETOPIMELATE
931. THI-P-KIN-RXN: THIAMINE-P + ATP <=> THIAMINE-PYROPHOSPHATE + ADP
932. THI-P-SYN-RXN: THZ-P + PROTON + AMINO-HYDROXYMETHYL-METHYLPYRIMIDINE-PP => PPI + THIAMINE-P
933. THIAMINASE-RXN: WATER + THIAMINE <=> HMP + THZ + PROTON
934. THIAZOLSYN3-RXN: ATP + THZ => THZ-P + PROTON + ADP
935. THIOREDOXIN-REDUCT-NADPH-RXN: NADPH + Ox-Thioredoxin + PROTON => NADP + Red-Thioredoxin
936. THREDEHYD-RXN: THR => 2-OXOBUTANOATE + AMMONIUM
937. THREONINE-ALDOLASE-RXN: THR <=> GLY + ACETALD
938. THRESYN-RXN: WATER + O-PHOSPHO-L-HOMOSERINE => Pi + THR
939. THR_AA_bm_tx: THR => x_THR
940. THR_AA_mm_tx: x_THR => THR
941. THYKI-RXN: THYMIDINE + ATP <=> TMP + PROTON + ADP
942. THYM-PHOSPH-RXN: Pi + THYMIDINE <=> DEOXY-D-RIBOSE-1-PHOSPHATE + THYMINE
943. THYMIDYLATESYN-RXN: DUMP + METHYLENE-THF <=> TMP + DIHYDROFOLATE
944. TIGLYLCOA-HYDROXY-RXN: WATER + CPD-1083 => 2-METHYL-3-HYDROXY-BUTYRYL-COA
945. TRANS-RXN-314: WATER + ATP + CPD-19311 => CPD-19311_peri + ADP + PROTON + Pi
946. TRANSALDOL-RXN: D-SEDOHEPTULOSE-7-P + GAP <=> FRUCTOSE-6P + ERYTHROSE-4P
947. TRIOSEPISOMERIZATION-RXN: GAP <=> DIHYDROXY-ACETONE-PHOSPHATE
948. TRP_AA_bm_tx: TRP => x_TRP
949. TRP_AA_mm_tx: x_TRP => TRP
950. TRYPSYN-RXN: INDOLE-3-GLYCEROL-P + SER => WATER + GAP + TRP
951. TYROSINE-AMINOTRANSFERASE-RXN: 2-KETOGLUTARATE + TYR <=> P-HYDROXY-PHENYLPYRUVATE + GLT
952. TYR_AA_bm_tx: TYR => x_TYR
953. TYR_AA_mm_tx: x_TYR => TYR
954. UDP-NACMUR-ALA-LIG-RXN: L-ALPHA-ALANINE + ATP + UDP-N-ACETYLMURAMATE => ADP + PROTON + CPD0-1456 + Pi
955. UDP-NACMURALA-GLU-LIG-RXN: D-GLT + CPD0-1456 + ATP => ADP + PROTON + UDP-AA-GLUTAMATE + Pi
956. UDP-NACMURALGLDAPAALIG-RXN: D-ALA-D-ALA + ATP + UDP-AAGM-DIAMINOHEPTANEDIOATE => ADP + PROTON + C1 + Pi
957. UDP-NACMURALGLDAPLIG-RXN: UDP-AA-GLUTAMATE + ATP + MESO-DIAMINOPIMELATE => ADP + PROTON + Pi + UDP-AAGM-DIAMINOHEPTANEDIOATE
958. UDPGLCNACEPIM-RXN: UDP-N-ACETYL-D-GLUCOSAMINE <=> UDP-MANNAC
959. UDPGLUCEPIM-RXN: CPD-12575 <=> CPD-14553
960. UDPKIN-RXN: UDP + ATP <=> UTP + ADP
961. UDPMANNACADEHYDROG-RXN: 2 NAD + WATER + UDP-MANNAC <=> UDP-MANNACA + 2 NADH + 3 PROTON
962. UDPNACETYLGLUCOSAMENOLPYRTRANS-RXN: UDP-N-ACETYL-D-GLUCOSAMINE + PHOSPHO-ENOL-PYRUVATE <=> Pi + UDP-ACETYL-CARBOXYVINYL-GLUCOSAMINE
963. UDPNACETYLMURAMATEDEHYDROG-RXN: NADPH + UDP-ACETYL-CARBOXYVINYL-GLUCOSAMINE + PROTON => NADP + UDP-N-ACETYLMURAMATE
964. UDPREDUCT-RXN: UDP + Red-Thioredoxin => WATER + DUDP + Ox-Thioredoxin
965. UNDECAPRENYL-DIPHOSPHATASE-RXN: WATER + UNDECAPRENYL-DIPHOSPHATE => Pi + PROTON + CPD-9646
966. URA-PHOSPH-RXN: Pi + DEOXYURIDINE <=> DEOXY-D-RIBOSE-1-PHOSPHATE + URACIL
967. URACIL-PRIBOSYLTRANS-RXN: URACIL + PRPP => PPI + UMP
968. UREA-CARBOXYLASE-RXN: UREA + WATER + CARBON-DIOXIDE + ATP => ADP + CPD-578 + 2 PROTON + Pi
969. UREASE-RXN: WATER + UREA + 2 PROTON => CARBON-DIOXIDE + 2 AMMONIUM
970. URIDINEKIN-RXN: ATP + URIDINE <=> PROTON + ADP + UMP
971. URKI-RXN: GTP + URIDINE => GDP + UMP + PROTON
972. UROCANATE-HYDRATASE-RXN: WATER + UROCANATE => 4-IMIDAZOLONE-5-PROPIONATE
973. UROGENDECARBOX-RXN: UROPORPHYRINOGEN-III + 4 PROTON => 4 CARBON-DIOXIDE + COPROPORPHYRINOGEN_III
974. UROGENIIISYN-RXN: HYDROXYMETHYLBILANE <=> UROPORPHYRINOGEN-III + WATER
975. UROPORIIIMETHYLTRANSA-RXN: UROPORPHYRINOGEN-III + S-ADENOSYLMETHIONINE => CPD-9038 + ADENOSYL-HOMO-CYS + PROTON
976. URPHOS-RXN: Pi + URIDINE <=> RIBOSE-1P + URACIL
977. UTP_bm_tx: UTP => x_UTP
978. VALINE-PYRUVATE-AMINOTRANSFER-RXN: PYRUVATE + VAL <=> 2-KETO-ISOVALERATE + L-ALPHA-ALANINE
979. VAL_AA_bm_tx: VAL => x_VAL
980. VAL_AA_mm_tx: x_VAL => VAL
981. WATER_tx: x_WATER <=> WATER
982. WTA-PG_bm_tx: Rbo-P-Teichoic-aureus-peptidoglycan => x_WTA-PG_tx
983. XANPRIBOSYLTRAN-RXN: XANTHINE + PRPP => PPI + XANTHOSINE-5-PHOSPHATE
984. XANTHOSINEPHOSPHORY-RXN: Pi + XANTHOSINE <=> RIBOSE-1P + XANTHINE
985. XMPXAN-RXN: WATER + XANTHOSINE-5-PHOSPHATE => XANTHOSINE + Pi
986. XYLISOM-RXN: XYLOSE <=> D-XYLULOSE
987. XYLULOKIN-RXN: D-XYLULOSE + ATP <=> XYLULOSE-5-PHOSPHATE + ADP + PROTON
988. acCoA_bm_tx: ACETYL-COA => x_acCoA
989. glycogen_bm_tx: glycogen => x_glycogen
990. succCoA_bm_tx: SUC-COA => x_succCoA